YML045W-A (SGD:S000007381)
GO-CAM causal activity model. Organism: Saccharomyces cerevisiae S288C.

Annotated activities:
- YML045W-A has RNA binding [PMID 9582191]
- YML045W-A acts in retrotransposition [PMID 9582191]
Other statements:
- YML045W-A (located in retrotransposon nucleocapsid) [PMID 9582191]